Protein complexes predicted from mass spectrometry experiments, hu.MAP 3.0, confidence level 1 of 6 (1 is the highest)
Organism: Homo sapiens
Each line gives the genes, then the name.

ADAMTS4, NSUN3 -> Complex 02240.1
IDS, PPIB, PCSK9 -> Complex 02241.1
SERPINA3, C3, FGA, FGG, ORM1, AHSG, TF, APOA4, P0C0L4 -> Complex 02242.1
SPINK2, GCHFR, NUDT8 -> Complex 02243.1
PCDHB5, PCDHB13, PCDHB11 -> Complex 02244.1
DAPK1, TJP1 -> Complex 02245.1
ITGA5, TGM2, PLA2G2E -> Complex 02246.1
PRMT5, CIRBP, WDR77, RIOK1 -> Complex 02247.1
HMMR, GLCCI1, SECISBP2L, SACK1D -> Complex 02248.1
FSHR, FZD8 -> Complex 02249.1
IGFBP3, SRM, CCDC152, EFHC1, AFMID -> Complex 02250.1
SCNN1A, CST11 -> Complex 02251.1
GPBP1, RTF1, DENND2D -> Complex 02252.1
CPB2, LXN -> Complex 02253.1
CD300E, LYPLAL1 -> Complex 02254.1
TCF7, BCL11B -> Complex 02255.1
FAM89A, POLK -> Complex 02256.1
PUS10, ABITRAM, CBY1, ZHX2 -> Complex 02257.1
INSYN1, SLAMF9 -> Complex 02258.1
RASAL1, SH2D3A, RHCG -> Complex 02259.1
KLRK1, DUSP29 -> Complex 02260.1
ITGAV, ITGB5, CACNA2D1, MFGE8 -> Complex 02261.1
PNLIPRP2, FAM186B -> Complex 02262.1
NCF1, MRE11, ART3 -> Complex 02263.1
RCC1, RANGAP1 -> Complex 02264.1
TMPRSS11D, STATH, MGP, MUC1, DPP4, SAMD9, CXCL17, RPTN, VSIG10L, FNDC5, C1orf116, KLK13 -> Complex 02265.1
CEP290, CCDC61 -> Complex 02266.1
TACC1, TACC2 -> Complex 02267.1
PCDHA7, PCDHA4, PCDHA8, PCDHA2, PCDHA13 -> Complex 02268.1
AGK, TIMM10B -> Complex 02269.1
OFD1, CSPP1, CCDC14, SPICE1, TBC1D31, CCDC138, CEP20, SSX2IP -> Complex 02270.1
DNAJC17, CWC15 -> Complex 02271.1
WDR1, CFL2 -> Complex 02272.1
TNS3, DCXR, CECR2, DEF6, TNRC6C, GRID1 -> Complex 02273.1
PPP3CB, PPP3CC, PPP3CA, NFATC4 -> Complex 02274.1
HOXC4, HOXB5, C12orf75 -> Complex 02275.1
TSC22D2, TSC22D1, TSC22D3, SH2B3, TSC22D4 -> Complex 02276.1
CFAP410, TEKT4, NEK1 -> Complex 02277.1
E4F1, HIC2 -> Complex 02278.1
TAS1R2, A4GALT, PLEKHB1 -> Complex 02279.1
